Kinetic measurements of one enzymatic reaction
Legionella pneumophila: Phosphotransferases with an alcohol group as acceptor (EC 2.7.1), RAB1B (Q9H0U4), ankX (Q5ZXN6). Source: Reversible phosphocholination of Rab proteins by Legionella pneumophila effector proteins (PMID 22307087).
  forward direction

Reaction: CDPcholine + Rab1b-GppNHp <-> CMP + O-Phosphocholine-Rab1b-GppNHp (SABIO-RK)